A KEGG ortholog group

[Functional classification]
- KEGG Orthology (KO) > Brite Hierarchies > Protein families: signaling and cellular processes > Cilium and associated proteins
- Cilium and associated proteins > Primary cilia and associated proteins > Other primary cilia associated proteins
- Cilium and associated proteins > Motile cilia and associated proteins > Other motile cilia associated proteins

Name of this ortholog: cilia- and flagella-associated protein 263
KEGG ortholog K28375
Symbol: CFAP263

[Genes in model organisms]
- Homo sapiens (human): CFAP263
- Mus musculus (house mouse): Cfap263
- Rattus norvegicus (rat): Cfap263
- Danio rerio (zebrafish): cfap263

[References]
- Firat-Karalar EN et al. Proteomic analysis of mammalian sperm cells identifies new components of the centrosome. J Cell Sci 127:4128-33 (2014) doi:10.1242/jcs.157008
